L-valine biosynthesis in Buchnera aphidicola subsp. Acyrthosiphon pisum (strain Tuc7)

Class: Amino-acid biosynthesis

Sub-pathway: L-valine from pyruvate
Step 2 of 4: Ketol-acid reductoisomerase (NADP(+)), gene ilvC (BUAPTUC7_592), UniProt B8D8B4, EC 1.1.1.86
  (2R)-2,3-dihydroxy-3-methylbutanoate + NADP(+) = (2S)-2-acetolactate + NADPH + H(+) [RHEA:22068]
  (2R,3R)-2,3-dihydroxy-3-methylpentanoate + NADP(+) = (S)-2-ethyl-2-hydroxy-3-oxobutanoate + NADPH + H(+) [RHEA:13493]
  Cofactors: Mg(2+)
  Evidence for the pathway: by sequence model
Step 3 of 4: Dihydroxy-acid dehydratase, gene ilvD (BUAPTUC7_593), UniProt B8D8B5, EC 4.2.1.9
  (2R)-2,3-dihydroxy-3-methylbutanoate => 3-methyl-2-oxobutanoate + H2O [RHEA:24809]
  (2R,3R)-2,3-dihydroxy-3-methylpentanoate => (S)-3-methyl-2-oxopentanoate + H2O [RHEA:27694]
  Cofactors: [2Fe-2S] cluster, Mg(2+)
  Function: Functions in the biosynthesis of branched-chain amino acids. Catalyzes the dehydration of (2R,3R)-2,3-dihydroxy-3-methylpentanoate (2,3-dihydroxy-3-methylvalerate) into 2-oxo-3-methylpentanoate (2-oxo-3-methylvalerate) and of (2R)-2,3-dihydroxy-3-methylbutanoate (2,3-dihydroxyisovalerate) into 2-oxo-3-methylbutanoate (2-oxoisovalerate), the penultimate precursor to L-isoleucine and L-valine, respectively.
  Evidence for the pathway: by sequence model
